Glutathione (part 4 of 7)
Mus musculus, Comparative Toxicogenomics Database, MeSH D005978

- [Benzo(a)pyrene affects glutathione metabolic process] which results in decreased abundance of Glutathione, in Lung (PMID 28032951, 29019276)
- [Benzo(a)pyrene affects glutathione metabolic process] which results in decreased abundance of Glutathione, in Tissues (PMID 32061149)
- [Benzo(a)pyrene affects glutathione metabolic process] which results in decreased abundance of Glutathione, in Skin, Cell Line, Tumor (PMID 34856342)
- [Benzo(a)pyrene affects glutathione metabolic process] which results in decreased abundance of Glutathione, in Stomach (PMID 33663268)
- Benzo(a)pyrene inhibits the reaction [[Acetylcysteine affects glutathione metabolic process] which results in increased abundance of Glutathione], in Skin, Cell Line, Tumor (PMID 34856342)
- [benzyloxycarbonylleucyl-leucyl-leucine aldehyde affects glutathione metabolic process] which results in decreased abundance of Glutathione, in Bone Marrow, Macrophages, Cells, Cultured, Intracellular Space (PMID 34418242)
- Berberine inhibits the reaction [[[Lipopolysaccharides co-treated with Galactosamine] results in increased glutathione metabolic process] which results in decreased abundance of Glutathione], in Liver (PMID 35691465)
- Berberine inhibits the reaction [[[Water deficiency co-treated with NG-Nitroarginine Methyl Ester co-treated with Indomethacin co-treated with Iohexol] affects glutathione metabolic process] which results in decreased abundance of Glutathione], in Kidney Cortex (PMID 38705399)
- beta Carotene inhibits the reaction [[Arsenic Trioxide affects glutathione metabolic process] which results in decreased abundance of Glutathione], in Liver (PMID 25542264)
- beta Carotene inhibits the reaction [[Arsenic Trioxide affects glutathione metabolic process] which results in decreased abundance of Glutathione], in Kidney (PMID 25542264)
- beta-elemene inhibits the reaction [[[9,10-Dimethyl-1,2-benzanthracene co-treated with Tetradecanoylphorbol Acetate] affects glutathione metabolic process] which results in decreased abundance of Glutathione], in Skin (PMID 32662567)
- Betaine inhibits the reaction [[Acetaminophen affects glutathione metabolic process] which results in decreased abundance of Glutathione], in Liver (PMID 32081044)
- Betaine inhibits the reaction [[sodium arsenite results in increased glutathione metabolic process] which results in decreased abundance of Glutathione], in Liver (PMID 36087182)
- beta-lapachone inhibits the reaction [[Doxorubicin affects glutathione metabolic process] which results in decreased abundance of Glutathione], in Liver (PMID 37867446)
- [bifenthrin affects glutathione metabolic process] which results in decreased abundance of Glutathione, in Testis (PMID 32408700)
- Biflavonoids inhibits the reaction [[Acetaminophen affects glutathione metabolic process] which results in decreased abundance of Glutathione], in Liver (PMID 27161652)
- biochanin A inhibits the reaction [[Dextran Sulfate affects glutathione metabolic process] which results in decreased abundance of Glutathione], in Colon (PMID 38764152)
- biochanin A inhibits the reaction [[Isoproterenol affects glutathione metabolic process] which results in decreased abundance of Glutathione], in Heart (PMID 37016276)
- [bis(2-ethylhexyl) 2,3,4,5-tetrabromophthalate affects glutathione metabolic process] which results in decreased abundance of Glutathione, in Hippocampus (PMID 34784780)
- [bisphenol A affects glutathione metabolic process] which results in decreased abundance of Glutathione, in Liver (PMID 31778932, 36432690)
- [bisphenol A affects glutathione metabolic process] which results in decreased abundance of Glutathione, in Spermatozoa (PMID 36966614)
- [bisphenol A affects glutathione metabolic process] which results in decreased abundance of Glutathione, in Placenta (PMID 38326183)
- [bisphenol S affects glutathione metabolic process] which results in decreased abundance of Glutathione, in Liver (PMID 31778932)
- [[Blood Glucose deficiency co-treated with Oxygen deficiency] affects glutathione metabolic process] which results in decreased abundance of Glutathione, in Liver (PMID 28477916)
- [Buthionine Sulfoximine affects glutathione metabolic process] which results in decreased abundance of Glutathione, in Liver (PMID 12763371)
- [Buthionine Sulfoximine affects glutathione metabolic process] which results in decreased abundance of Glutathione, in Embryo, Mammalian, Fibroblasts, Cells, Cultured, Intracellular Space (PMID 32585298)
- [Buthionine Sulfoximine affects glutathione metabolic process] which results in decreased abundance of Glutathione, in Embryo, Mammalian, Fibroblasts, Cells, Cultured, Mitochondria (PMID 32585298)
- [Buthionine Sulfoximine affects glutathione metabolic process] which results in decreased abundance of Glutathione, in Kidney Tubules, Collecting, Cell Line (PMID 33309544)
- Buthionine Sulfoximine affects the reaction [[Mitoxantrone affects glutathione metabolic process] which affects the abundance of Glutathione], in Myocytes, Cardiac, Cell Line, Intracellular Space (PMID 32894303)
- Buthionine Sulfoximine promotes the reaction [[Diclofenac affects glutathione metabolic process] which results in decreased abundance of Glutathione], in Liver (PMID 12763371)
- Buthionine Sulfoximine promotes the reaction [[Troglitazone affects glutathione metabolic process] which results in decreased abundance of Glutathione], in Liver (PMID 31294483)
- [Cadmium affects glutathione metabolic process] which affects the abundance of Glutathione, in RAW 264.7 Cells (PMID 26363317)
- [Cadmium affects glutathione metabolic process] which results in decreased abundance of Glutathione, in Kidney (PMID 37270049)
- [Cadmium affects glutathione metabolic process] which results in decreased abundance of Glutathione, in Testis, Cell Line, Transformed (PMID 30717178)
- [Cadmium Chloride affects glutathione metabolic process] which results in decreased abundance of Glutathione, in Kidney Tubules, Proximal (PMID 26235813)
- [Cadmium Chloride affects glutathione metabolic process] which results in decreased abundance of Glutathione, in Testis, Cell Line, Transformed (PMID 36731763)
- [[Cadmium Chloride results in increased abundance of Cadmium] which affects glutathione metabolic process] which results in decreased abundance of Glutathione, in Hippocampus (PMID 32735850)
- [[Cadmium Chloride results in increased abundance of Cadmium] which affects glutathione metabolic process] which results in decreased abundance of Glutathione, in Serum (PMID 31876186)
- Carbenoxolone inhibits the reaction [[[Ethanol co-treated with Hydrochloric Acid] results in increased glutathione metabolic process] which results in decreased abundance of Glutathione], in Gastric Mucosa (PMID 32006539)
- carbidopa, levodopa drug combination inhibits the reaction [[Rotenone affects glutathione metabolic process] which results in decreased abundance of Glutathione], in Brain (PMID 31820278)
- [Carbon Tetrachloride affects glutathione metabolic process] which results in decreased abundance of Glutathione, in Liver (PMID 27477297, 32956689, 39367970)
- [Carbon Tetrachloride affects glutathione metabolic process] which results in decreased abundance of Glutathione, in Kidney (PMID 34029542)
- [Carbon Tetrachloride affects glutathione metabolic process] which results in increased abundance of Glutathione, in Liver (PMID 25471833)
- [Carbon Tetrachloride results in increased glutathione metabolic process] which results in decreased abundance of Glutathione, in Liver (PMID 21725986, 29250925)
- Carnitine inhibits the reaction [[Acrylamide affects glutathione metabolic process] which results in decreased abundance of Glutathione], in Thymus Gland (PMID 29168405)
- carvacrol inhibits the reaction [[Benzo(a)pyrene affects glutathione metabolic process] which results in decreased abundance of Glutathione], in Lung (PMID 29019276)
- caryophyllene inhibits the reaction [[lipopolysaccharide, E coli O55-B5 affects glutathione metabolic process] which results in decreased abundance of Glutathione], in Brain, Microglia, Cells, Cultured, Intracellular Space (PMID 30620895)
- Catechin inhibits the reaction [[Methotrexate affects glutathione metabolic process] which results in decreased abundance of Glutathione], in Liver (PMID 34802285)
- CAT protein affects the reaction [[Acetaminophen affects glutathione metabolic process] which results in decreased abundance of Glutathione], in Liver (PMID 34390818)
- CAT protein affects the reaction [[Acetaminophen affects glutathione metabolic process] which results in decreased abundance of Glutathione], in Liver, Cell Line, Transformed (PMID 34390818)
- cavidine inhibits the reaction [[Acetic Acid affects glutathione metabolic process] which results in decreased abundance of Glutathione], in Colon (PMID 26102009)
- CCN1 protein inhibits the reaction [pterostilbene inhibits the reaction [[Ethanol results in increased glutathione metabolic process] which results in increased oxidation of Glutathione]], in Liver, Hepatocytes (PMID 34405320)
- celastrol inhibits the reaction [[Plant Preparations results in increased glutathione metabolic process] which results in decreased abundance of Glutathione], in Liver (PMID 29643811)
- [Ceruletide affects glutathione metabolic process] which results in decreased abundance of Glutathione, in Pancreas (PMID 33166053)
- [Ceruletide results in increased glutathione metabolic process] which results in decreased abundance of Glutathione, in Pancreas (PMID 34423886)
- [chelex results in decreased abundance of Metals] inhibits the reaction [[Particulate Matter results in increased glutathione metabolic process] which results in decreased abundance of Glutathione], in Lung (PMID 26735168)
- Chlormethiazole inhibits the reaction [[triptolide affects glutathione metabolic process] which results in decreased abundance of Glutathione], in Liver (PMID 34758665)
- Chlorogenic Acid inhibits the reaction [[sodium arsenite affects glutathione metabolic process] which results in decreased abundance of Glutathione], in Testis (PMID 33242462)
- Chloroquine inhibits the reaction [[Cisplatin affects glutathione metabolic process] which results in decreased abundance of Glutathione], in Organ of Corti, Hair Cells, Auditory, Outer, Cell Line (PMID 34302894)
- [Chlorpyrifos results in increased glutathione metabolic process] which results in decreased abundance of Glutathione, in Hippocampus, Cell Line (PMID 32651842)
- [[Cholesterol, Dietary co-treated with Sodium Cholate] affects glutathione metabolic process] which results in increased oxidation of Glutathione, in Liver (PMID 27394961)
- [cinnamaldehyde affects glutathione metabolic process] which results in decreased abundance of Glutathione, in Bone Marrow Cells, Dendritic Cells, Cells, Cultured (PMID 28219650)
- [Cisplatin affects glutathione metabolic process] which results in decreased abundance of Glutathione, in Testis (PMID 27815112)
- [Cisplatin affects glutathione metabolic process] which results in decreased abundance of Glutathione, in Hippocampus (PMID 32567747)
- [Cisplatin affects glutathione metabolic process] which results in decreased abundance of Glutathione, in Kidney (PMID 34476871, 34785303, 38014886)
- [Cisplatin affects glutathione metabolic process] which results in decreased abundance of Glutathione, in Ovarian Follicle (PMID 33031932)
- [Cisplatin affects glutathione metabolic process] which results in decreased abundance of Glutathione, in Cochlea (PMID 34302894)
- [Cisplatin affects glutathione metabolic process] which results in decreased abundance of Glutathione, in Organ of Corti, Hair Cells, Auditory, Outer, Cell Line (PMID 34302894)
- Clioquinol inhibits the reaction [[[Copper co-treated with Cholesterol] affects glutathione metabolic process] which results in decreased abundance of Glutathione], in Brain (PMID 25856695)
- Clodronic Acid inhibits the reaction [[Acetaminophen affects glutathione metabolic process] which results in decreased abundance of Glutathione], in Liver (PMID 38825056)
- [Cobalt-60 affects glutathione metabolic process] which results in decreased abundance of Glutathione, in Macrophages, Cell Line, Tumor (PMID 37702290)
- cobaltous chloride promotes the reaction [[Acrylonitrile affects glutathione metabolic process] which results in increased abundance of Glutathione], in Plasma (PMID 39615733)
- [coenzyme Q10 co-treated with biochanin A co-treated with Phloretin] inhibits the reaction [[[sodium arsenite co-treated with Potassium Dichromate] affects glutathione metabolic process] which results in decreased abundance of Glutathione], in Brain (PMID 35547012)
- [[Copper co-treated with Cholesterol] affects glutathione metabolic process] which results in decreased abundance of Glutathione, in Brain (PMID 25856695)
- cordycepin inhibits the reaction [[Cisplatin affects glutathione metabolic process] which results in decreased abundance of Glutathione], in Kidney (PMID 38014886)
- [Corn Oil affects glutathione metabolic process] which results in decreased abundance of Glutathione, in Liver (PMID 36432690)
- coumermycin inhibits the reaction [limonin inhibits the reaction [[Arginine results in increased glutathione metabolic process] which results in decreased abundance of Glutathione]], in Pancreas (PMID 34423886)
- coumermycin inhibits the reaction [limonin inhibits the reaction [[Ceruletide results in increased glutathione metabolic process] which results in decreased abundance of Glutathione]], in Pancreas (PMID 34423886)
- [coumermycin results in increased glutathione metabolic process] which results in decreased abundance of Glutathione, in Pancreas (PMID 34423886)
- crocin inhibits the reaction [[Patulin affects glutathione metabolic process] which results in decreased abundance of Glutathione], in Liver (PMID 26584762)
- crocin inhibits the reaction [[Patulin affects glutathione metabolic process] which results in decreased abundance of Glutathione], in Kidney (PMID 26584762)
- cucurbitacin B inhibits the reaction [[Carbon Tetrachloride results in increased glutathione metabolic process] which results in decreased abundance of Glutathione], in Liver (PMID 29250925)
- [cupric chloride results in increased abundance of Copper] promotes the reaction [[[lead acetate results in increased abundance of Lead] which affects glutathione metabolic process] which results in decreased abundance of Glutathione], in Neurons, Cell Line, Transformed (PMID 40010429)
- [[cupric chloride results in increased abundance of Copper] which affects glutathione metabolic process] which results in decreased abundance of Glutathione, in Neurons, Cell Line, Transformed (PMID 40010429)
- [cupric oxide results in decreased glutathione metabolic process] which results in decreased abundance of Glutathione, in Hippocampus, Neurons, Cell Line, Transformed (PMID 25701151)
- [Cuprizone results in increased glutathione metabolic process] which results in decreased abundance of Glutathione, in Brain (PMID 29864483)
- [Curcumin co-treated with Niacin co-treated with ZM 241385] inhibits the reaction [[Rotenone affects glutathione metabolic process] which results in decreased abundance of Glutathione], in Brain (PMID 31820278)
- Curcumin inhibits the reaction [[Aflatoxin B1 affects glutathione metabolic process] which results in decreased abundance of Glutathione], in Liver (PMID 35063475)
- Curcumin inhibits the reaction [[bis(2-ethylhexyl) 2,3,4,5-tetrabromophthalate affects glutathione metabolic process] which results in decreased abundance of Glutathione], in Hippocampus (PMID 34784780)
- Curcumin inhibits the reaction [[[Cadmium Chloride results in increased abundance of Cadmium] which affects glutathione metabolic process] which results in decreased abundance of Glutathione], in Hippocampus (PMID 32735850)
- Curcumin inhibits the reaction [[[Cadmium Chloride results in increased abundance of Cadmium] which affects glutathione metabolic process] which results in decreased abundance of Glutathione], in Serum (PMID 31876186)
- Curcumin inhibits the reaction [[lead acetate affects glutathione metabolic process] which results in decreased abundance of Glutathione], in Liver (PMID 23292317)
- Curcumin inhibits the reaction [[lead acetate affects glutathione metabolic process] which results in decreased abundance of Glutathione], in Blood (PMID 23292317)
- Curcumin inhibits the reaction [[Rotenone affects glutathione metabolic process] which results in decreased abundance of Glutathione], in Brain (PMID 31820278)
- [cyanoginosin LR affects glutathione metabolic process] which results in decreased abundance of Glutathione, in Liver (PMID 32061150)
- [cyanoginosin LR results in increased glutathione metabolic process] which results in decreased abundance of Glutathione, in Hippocampus (PMID 30076769)
- [Cyclophosphamide affects glutathione metabolic process] which results in decreased abundance of Glutathione, in Thymus Gland (PMID 29168405)
- [Cyclophosphamide affects glutathione metabolic process] which results in decreased abundance of Glutathione, in Spleen (PMID 29168405)
- [Cyclophosphamide affects glutathione metabolic process] which results in decreased abundance of Glutathione, in Heart (PMID 38278497)
- [Cyclophosphamide affects glutathione metabolic process] which results in decreased abundance of Glutathione, in Ovary (PMID 39952379)
- Deferoxamine affects the reaction [AADAC protein affects the reaction [[Acetaminophen affects glutathione metabolic process] which results in decreased abundance of Glutathione]], in Liver (PMID 39367970)
- Deferoxamine inhibits the reaction [[Acetaminophen affects glutathione metabolic process] which results in decreased abundance of Glutathione], in Liver (PMID 39367970)
- Deferoxamine inhibits the reaction [[Benzene affects glutathione metabolic process] which results in decreased abundance of Glutathione], in Bone Marrow (PMID 35661779)
- Deferoxamine inhibits the reaction [[Carbon Tetrachloride affects glutathione metabolic process] which results in decreased abundance of Glutathione], in Liver (PMID 39367970)
- Deferoxamine inhibits the reaction [[Iron-Dextran Complex results in increased glutathione metabolic process] which results in decreased abundance of Glutathione], in Liver (PMID 34044072)
- Dexamethasone inhibits the reaction [[Lipopolysaccharides affects glutathione metabolic process] which results in decreased abundance of Glutathione], in Spleen (PMID 37177863)
- Dexamethasone inhibits the reaction [[Lipopolysaccharides affects glutathione metabolic process] which results in decreased abundance of Glutathione], in Liver (PMID 37177863)
- Dexamethasone inhibits the reaction [[Lipopolysaccharides affects glutathione metabolic process] which results in decreased abundance of Glutathione], in Lung (PMID 37177863)
- Dexamethasone inhibits the reaction [[[Lipopolysaccharides co-treated with IL10 protein] affects glutathione metabolic process] which results in decreased abundance of Glutathione], in Spleen (PMID 37177863)
- Dexamethasone inhibits the reaction [[[Lipopolysaccharides co-treated with IL10 protein] affects glutathione metabolic process] which results in decreased abundance of Glutathione], in Liver (PMID 37177863)
- Dexamethasone inhibits the reaction [[[Lipopolysaccharides co-treated with IL10 protein] affects glutathione metabolic process] which results in decreased abundance of Glutathione], in Lung (PMID 37177863)
- [Dextran Sulfate affects glutathione metabolic process] which results in decreased abundance of Glutathione, in Testis (PMID 28421826)
- [Dextran Sulfate affects glutathione metabolic process] which results in decreased abundance of Glutathione, in Colon (PMID 38764152)
- [Dextran Sulfate results in increased glutathione metabolic process] which results in decreased abundance of Glutathione, in Colon (PMID 26190278)
- [Dextromethorphan affects glutathione metabolic process] which affects the abundance of Glutathione, in Prefrontal Cortex (PMID 34740715)
- diallyl disulfide inhibits the reaction [[Ethanol results in increased glutathione metabolic process] which results in decreased abundance of Glutathione], in Liver (PMID 35526736)
- Dichloroacetic Acid inhibits the reaction [[Formaldehyde affects glutathione metabolic process] which results in decreased abundance of Glutathione], in Hippocampus, Cell Line (PMID 33259821)
- [Dichlorvos affects glutathione metabolic process] which results in decreased abundance of Glutathione, in Liver (PMID 25891459)
- Diclofenac promotes the reaction [[Buthionine Sulfoximine affects glutathione metabolic process] which results in decreased abundance of Glutathione], in Liver (PMID 12763371)
- [Dietary Fats affects glutathione metabolic process] which results in decreased abundance of Glutathione, in Liver (PMID 26847930, 28283972, 33421258)
- [Dietary Fats affects glutathione metabolic process] which results in decreased abundance of Glutathione, in Testis (PMID 37952698)
- [[Dietary Fats co-treated with Dietary Sucrose] affects glutathione metabolic process] which results in decreased abundance of Glutathione, in Liver (PMID 21462320)
- [Diethylhexyl Phthalate affects glutathione metabolic process] which results in decreased abundance of Glutathione, in Testis (PMID 35196152, 39360521)
- [Diethylhexyl Phthalate affects glutathione metabolic process] which results in decreased abundance of Glutathione, in Kidney (PMID 32500380)
- [Diethylhexyl Phthalate results in increased glutathione metabolic process] which results in increased oxidation of Glutathione, in Liver, Hepatocytes, Cell Line (PMID 35500696)
- [Diethylnitrosamine affects glutathione metabolic process] which results in decreased abundance of Glutathione, in Liver (PMID 27553677)
- [[Diethylnitrosamine co-treated with Carbon Tetrachloride] affects glutathione metabolic process] which results in decreased abundance of Glutathione, in Liver (PMID 38798245)
- [difenoconazole affects glutathione metabolic process] which results in decreased abundance of Glutathione, in Liver (PMID 34425431)
- dihydroactinidiolide inhibits the reaction [[Scopolamine affects glutathione metabolic process] which results in decreased abundance of Glutathione], in Brain (PMID 34371027)
- Dimethyl Fumarate inhibits the reaction [[sodium aescinate affects glutathione metabolic process] which results in decreased abundance of Glutathione], in Kidney (PMID 38364601)
- [Dinitrochlorobenzene affects glutathione metabolic process] which results in decreased abundance of Glutathione, in Bone Marrow Cells, Dendritic Cells, Cells, Cultured (PMID 28219650)
- [diosbulbin B affects glutathione metabolic process] which results in decreased abundance of Glutathione, in Liver (PMID 25851819, 36807597, 37794747)
- Diosmin inhibits the reaction [[Benzo(a)pyrene affects glutathione metabolic process] which results in decreased abundance of Glutathione], in Tissues (PMID 32061149)
- Donepezil inhibits the reaction [[Scopolamine affects glutathione metabolic process] which results in decreased abundance of Glutathione], in Brain (PMID 34371027)
- [Doxorubicin affects glutathione metabolic process] which results in decreased abundance of Glutathione, in Heart (PMID 35667395, 37030624, 38573338)
- [Doxorubicin affects glutathione metabolic process] which results in decreased abundance of Glutathione, in Ovarian Follicle (PMID 36572231)
- [Doxorubicin affects glutathione metabolic process] which results in decreased abundance of Glutathione, in Liver (PMID 36811345, 37867446)
- [Doxorubicin affects glutathione metabolic process] which results in increased abundance of Glutathione, in Heart (PMID 36100043)
- [Dronabinol affects glutathione metabolic process] which results in decreased abundance of Glutathione, in Retina (PMID 31680560)
- [Edaravone affects glutathione metabolic process] which results in increased abundance of Glutathione, in Brain (PMID 25422538)
- Ellagic Acid inhibits the reaction [[sodium arsenate results in increased glutathione metabolic process] which results in decreased abundance of Glutathione], in Testis (PMID 30503583)
- [[Emodin co-treated with 1-aminobenzotriazole] affects glutathione metabolic process] which results in decreased abundance of Glutathione, in Liver (PMID 34492313)
- [enilconazole results in increased glutathione metabolic process] which results in decreased abundance of Glutathione, in Liver (PMID 29451352)
- [enilconazole results in increased glutathione metabolic process] which results in decreased abundance of Glutathione, in Serum (PMID 29451352)
- epigallocatechin gallate inhibits the reaction [[sodium arsenite affects glutathione metabolic process] which results in decreased abundance of Glutathione], in Cells (PMID 28365685)
- epigallocatechin gallate inhibits the reaction [[[sodium arsenite results in increased abundance of Arsenic] which affects glutathione metabolic process] which results in decreased abundance of Glutathione], in Liver (PMID 31350662)
- epigallocatechin gallate inhibits the reaction [[[sodium arsenite results in increased abundance of Arsenic] which affects glutathione metabolic process] which results in decreased abundance of Glutathione], in Kidney (PMID 31350662)
- [erastin affects glutathione metabolic process] which results in decreased abundance of Glutathione, in Hippocampus, Neurons, Cell Line, Transformed, Intracellular Space (PMID 36584933)
- [erastin affects glutathione metabolic process] which results in decreased abundance of Glutathione, in Bone Marrow, Mesenchymal Stem Cells, Cells, Cultured (PMID 38727095)
- [erastin affects glutathione metabolic process] which results in increased abundance of Glutathione, in RAW 264.7 Cells, Macrophages (PMID 37075931)
- Estradiol inhibits the reaction [[manganese chloride affects glutathione metabolic process] which results in decreased abundance of Glutathione], in Brain (PMID 29183790)
- [Ethanol affects glutathione metabolic process] which results in decreased abundance of Glutathione, in Hepatocytes, Cells, Cultured (PMID 27198676)
- [Ethanol affects glutathione metabolic process] which results in decreased abundance of Glutathione, in Liver (PMID 34192554, 39988212)
- [Ethanol affects glutathione metabolic process] which results in increased abundance of Glutathione, in Liver (PMID 33017621)
- [[Ethanol co-treated with Galactose] affects glutathione metabolic process] which results in decreased abundance of Glutathione, in Brain (PMID 33516661)
- [[Ethanol co-treated with Hydrochloric Acid] results in increased glutathione metabolic process] which results in decreased abundance of Glutathione, in Gastric Mucosa (PMID 32006539)
- [[Ethanol co-treated with Lipopolysaccharides] affects glutathione metabolic process] which results in decreased abundance of Glutathione, in Liver (PMID 37860953)
- [[Ethanol co-treated with Lipopolysaccharides co-treated with Acetylcysteine] affects glutathione metabolic process] which results in decreased abundance of Glutathione, in Liver (PMID 37860953)
- [[Ethanol co-treated with Lipopolysaccharides co-treated with Silymarin] affects glutathione metabolic process] which results in decreased abundance of Glutathione, in Liver (PMID 37860953)
- [Ethanol results in increased glutathione metabolic process] which results in decreased abundance of Glutathione, in Liver (PMID 35526736)
